Practical Applications of 2D Material FET Biosensors: Functionalization Strategies and Detection Performance
Practical Applications of 2D Material FET Biosensors: Functionalization Strategies and Detection Performance. Binbin Gao, et al. Biosensors (Basel). 2026 Jun;16(6). PMC13296612, F3

Disruption of the interface–device–performance pathway in 2D-material FET biosensors under complex biological environments
